Regulon: T-box(Gly) regulon
Species: Oceanobacillus iheyensis HTE831
Database: RegPrecise 3
Biological process: Amino acid metabolism
Effector: Gly-tRNA
Regulator family: RF00230
Regulog: T-box(Gly) - Bacillales
Regulator type: RNA regulatory element
Size: 2 genes in 1 operons
Method: comparative genomics reconstruction; positions are relative to the first gene's start codon

Regulated operons:
Operon glyQ-glyS
  Element: TTCTATTGCGATGAA... at -272 (score 96.4)
  glyQ (OB1949): Glycyl-tRNA synthetase alpha chain (EC 6.1.1.14)
  glyS (OB1948): Glycyl-tRNA synthetase beta chain (EC 6.1.1.14)
